coenzyme F390 (guanosine) (cpd15863) in ModelSEED biochemistry

formula C39H43N10O25P2, charge -5, mass 1113.0

BiGG f390g

Formed in:
- GTP + coenzyme ferredoxin 420-2 (oxidized) <=> PPi + coenzyme F390 (guanosine) (rxn10467)
Consumed in:
- H2O + coenzyme F390 (guanosine) <=> H+ + GMP + coenzyme ferredoxin 420-2 (oxidized) (rxn10465)